Left side:
- 3,4-dihydroxybenzoate: CHEBI:36241; formula C7H5O4, charge -1; SMILES O=C([O-])c1ccc(O)c(O)c1
- UDP-alpha-D-glucose [UDP-α-D-glucose(2−)]: CHEBI:58885; formula C15H22N2O17P2, charge -2; SMILES O=c1ccn([C@@H]2O[C@H](COP(=O)([O-])OP(=O)([O-])O[C@H]3O[C@H](CO)[C@@H](O)[C@H](O)[C@H]3O)[C@@H](O)[C@H]2O)c(=O)[nH]1
Right side:
- 4-(beta-D-glucosyloxy)-3-hydroxybenzoate [4-(β-D-glucosyloxy)-3-hydroxybenzoate]: CHEBI:234607; formula C13H15O9, charge -1; SMILES O=C([O-])c1ccc(O[C@@H]2O[C@H](CO)[C@@H](O)[C@H](O)[C@H]2O)c(O)c1
- UDP [UDP(3−)]: CHEBI:58223; formula C9H11N2O12P2, charge -3; SMILES O=c1ccn([C@@H]2O[C@H](COP(=O)([O-])OP(=O)([O-])[O-])[C@@H](O)[C@H]2O)c(=O)[nH]1
- H(+) [hydron]: CHEBI:15378; formula H, charge 1; SMILES [H+]
Reaction SMILES (left to right): O=C([O-])C1=CC(O)=C(O)C=C1.O=C1C=CN([C@@H]2O[C@H](COP(=O)([O-])OP(=O)([O-])O[C@H]3O[C@H](CO)[C@@H](O)[C@H](O)[C@H]3O)[C@@H](O)[C@H]2O)C(=O)N1>>O=C([O-])C1=CC(O)=C(O[C@@H]2O[C@H](CO)[C@@H](O)[C@H](O)[C@H]2O)C=C1.O=C1C=CN([C@@H]2O[C@H](COP(=O)([O-])OP(=O)([O-])[O-])[C@@H](O)[C@H]2O)C(=O)N1.[H+]
Status: approved, chemically balanced.

Literature: PMID:11641410

These participants make up RHEA:85843: 3,4-dihydroxybenzoate + UDP-alpha-D-glucose = 4-(beta-D-glucosyloxy)-3-hydroxybenzoate + UDP + H(+)
